Organism: Rhizomucor pusillus

Member: Alpha-1,3/1,6-mannosyltransferase ALG2, gene ALG2, UniProt O94738, EC 2.4.1.132, 2.4.1.257
  a beta-D-Man-(1->4)-beta-D-GlcNAc-(1->4)-alpha-D-GlcNAc-diphospho-di-trans,poly-cis-dolichol + GDP-alpha-D-mannose => an alpha-D-Man-(1->3)-beta-D-Man-(1->4)-beta-D-GlcNAc-(1->4)-alpha-D-GlcNAc-diphospho-di-trans,poly-cis-dolichol + GDP + H(+) [RHEA:29515]
  an alpha-D-Man-(1->3)-beta-D-Man-(1->4)-beta-D-GlcNAc-(1->4)-alpha-D-GlcNAc-diphospho-di-trans,poly-cis-dolichol + GDP-alpha-D-mannose => an alpha-D-Man-(1->3)-[alpha-D-Man-(1->6)]-beta-D-Man-(1->4)-beta-D-GlcNAc-(1->4)-alpha-D-GlcNAc-diphospho-di-trans,poly-cis-dolichol + GDP + H(+) [RHEA:29519]
  Location: Endoplasmic reticulum membrane; Multi-pass membrane protein
  Evidence for the pathway: by similarity

Pathway: protein glycosylation (protein modification) in Rhizomucor pusillus.
